Organism: Actinobacillus pleuropneumoniae serotype 5b (strain L20)

Member: Fructose-1,6-bisphosphatase class 1, gene fbp (APL_1450), UniProt A3N298, EC 3.1.3.11
  beta-D-fructose 1,6-bisphosphate + H2O = beta-D-fructose 6-phosphate + phosphate [RHEA:11064]
  Cofactors: Mg(2+)
  Location: Cytoplasm
  Evidence for the pathway: by sequence model
Member: Phosphoenolpyruvate carboxykinase (ATP), gene pckA (APL_0800), UniProt A3N0G0, EC 4.1.1.49
  oxaloacetate + ATP = phosphoenolpyruvate + ADP + CO2 [RHEA:18617]
  Cofactors: Mn(2+)
  Location: Cytoplasm
  Evidence for the pathway: by sequence model
Member: Glucose-6-phosphate isomerase, gene pgi (APL_1137), UniProt A3N1E1, EC 5.3.1.9
  alpha-D-glucose 6-phosphate = beta-D-fructose 6-phosphate [RHEA:11816]
  Location: Cytoplasm
  Function: Catalyzes the reversible isomerization of glucose-6-phosphate to fructose-6-phosphate.
  Evidence for the pathway: by sequence model
Member: Triosephosphate isomerase, gene tpiA (APL_1925), UniProt A3N3L9, EC 5.3.1.1
  D-glyceraldehyde 3-phosphate = dihydroxyacetone phosphate [RHEA:18585]
  Location: Cytoplasm
  Evidence for the pathway: by sequence model

Pathway: gluconeogenesis (carbohydrate biosynthesis) in Actinobacillus pleuropneumoniae serotype 5b (strain L20).
